# C1a-C4a:*-O4a:C8y-C8y
KEGG reaction class RC00769 (atom-type changes at the reaction centre, the different atoms and the matched atoms)

[Substrate-product pairs]
* 4-Hydroxybenzaldehyde / 4-Cresol
* 2,4-Dimethylphenol / 4-Hydroxy-3-methylbenzaldehyde
* Chlorophyll a / Chlorophyll b
* Chlorophyllide / Chlorophyllide b
* FMN / 8-Demethyl-8-formylriboflavin 5'-phosphate
* Heme A / Heme O
* Bacteriochlorophyllide c / Bacteriochlorophyllide e

[Reactions]
* 4-Cresol + 4 Oxidized azurin + H2O <=> 4-Hydroxybenzaldehyde + 4 Reduced azurin + 4 H+ (R02675)
* 2,4-Dimethylphenol + 4 Oxidized azurin + H2O <=> 4-Hydroxy-3-methylbenzaldehyde + 4 Reduced azurin + 4 H+ (R11194)
* Chlorophyll a <=> Chlorophyll b (R08585)
* Chlorophyllide + 2 Oxygen + 2 NADPH + 2 H+ <=> Chlorophyllide b + 3 H2O + 2 NADP+ (R10080)
* FMN + Oxygen <=> 8-Demethyl-8-formylriboflavin 5'-phosphate + H2O (R11961)
* Heme O + H2O + 2 Acceptor <=> Heme A + 2 Reduced acceptor (R07412)
* 2 S-Adenosyl-L-methionine + Bacteriochlorophyllide c + H2O <=> Bacteriochlorophyllide e + 2 5'-Deoxyadenosine + 2 L-Methionine (R11710)

[Pathways]
* Toluene degradation (rn00623)
* Porphyrin metabolism (rn00860)
* Biosynthesis of various antibiotics (rn00998)
* Metabolic pathways (rn01100)
* Biosynthesis of secondary metabolites (rn01110)
* Microbial metabolism in diverse environments (rn01120)
* Biosynthesis of cofactors (rn01240)

[Orthologs]
* heme a synthase [EC:1.17.99.9] (K02259)
* 4-cresol dehydrogenase (hydroxylating) flavoprotein subunit [EC:1.17.9.1] (K05797)
* chlorophyllide a oxygenase [EC:1.14.13.122] (K13600)
* 4-cresol dehydrogenase (hydroxylating) cytochrome subunit (K20200)
* bacteriochlorophyllide c C-7(1)-hydroxylase [EC:1.17.98.2] (K21312)
* 8-demethyl-8-aminoriboflavin-5'-phosphate synthase [EC:2.6.1.114] (K22598)
